A compound

## Properties
  Formula: C32H32O7
  Exact mass: 528.2148
  Mol weight: 528.59

The compound described above: Karwinskione
KEGG compound C09944

## Cross-references
  CAS: 59481-46-8
  PubChem: 12130
  KNApSAcK: C00002999
  NIKKAJI: J12.949F
